Bupranolol
Homo sapiens, Comparative Toxicogenomics Database, MeSH D002046

Bupranolol results in decreased activity of protein:
- ADRB1 (PMID 2565296)

Interactions in context:
- [Bupranolol co-treated with ADRB1] results in increased abundance of Cyclic AMP (PMID 12761341)
- Bupranolol inhibits the reaction [[CGP 12177 binds to ADRB1 protein] which results in increased abundance of Cyclic AMP] (PMID 15060759)
